Transcription factor: ZBTB5 (zinc finger and BTB domain containing 5)
Species: Homo sapiens
Database: CollecTRI
Content: signed transcription factor to target gene interactions collected from curated and text-mined resources

Repressed targets (1):
- CDKN1A (cyclin dependent kinase inhibitor 1A): ExTRI, GOA, TRRUST; PMID 19491398
